Organism: Homo sapiens
Category: Metabolic

Proteins
Solute carrier organic anion transporter family member 1B1 (SLCO1B1, Q9Y6L6)

Compounds and other labels in the diagram
Citrate; Lithium; Liver

Description
Lithium citrate is a drug that is not metabolized by the human body as determined by current research and biotransformer analysis. Lithium citrate passes through the liver and is then excreted from the body mainly through the kidney.

References
PMID 29126136, PMID 10358072, PMID 10601278, PMID 10644574

Pathway: Lithium citrate Drug Metabolism (SMP0130568, PW132236)